SynGO synapse annotation of Syndig1
GO-CAM causal activity model. Organism: Rattus norvegicus.
Rationale: Figure 3: SynDIG1 interacts with GluA2 in heterologous cells. Figure 4, 5: shRNA knockdown of SynDIG1 reduced the number of excitatory synapses in dissociated rat hippocampal neurons and decreased the frequency and amplitude of miniature excitatory postsynaptic current (mEPSC). Figure 6, 7: Conversely, SynDIG1 overexpression promoted excitatory synapse development and increased mEPSC frequency and amplitude. Figure 8: SynDIG1 distribution at excitatory synapses is activity regulated. "Sodium channel-dependent action potentials in hippocampal neurons were blocked by addition of tetrodotoxin (TTX) at 10 DIV. Upon activity blockade for two to four days, SynDIG1 immunoreactivity redistributed from diffuse and punctate staining in dendrite shafts to bright clusters, presumably spines, protruding from dendrites (Figure 8A). The overall level of SynDIG1 protein did not change in neurons treated with TTX compared with vehicle as assessed by immunobloting with anti-SynDIG1 mAb (Figure S8A). Under control conditions, SynDIG1 is enriched 2.5-fold in spines relative to shafts; that enrichment increases significantly to 7.0-fold after TTX treatment (Figure 8B). In contrast, SynDIG1 puncta density in the presence or absence of TTX does not change (Figure 8C). Thus, SynDIG1 distribution but not synthesis is regulated by synaptic activity in hippocampal neurons.". Experimental description: M&M: "In dissociated rat hippocampal cultures, mEPSC recordings were performed by whole-cell patch-clamp technique" constructs: "SynDIG1 is annotated in the GenBank database as "tmem90b". Full length and truncated versions of mouse SynDIG1 coding sequence were amplified by PCR from the RIKEN AV149920 cDNA clone and inserted into pHM6 (Roche) to create an in-frame HA tag at the N-terminus. Constructs for SynDIG1 knockdown were created with the pSuper vector (Oligoengine) system to contain an 18-nucleotide target sequence (GCT GTG GCC AAA GGA GAC) or control sequence (GCT GTG GAC AAA GGA GAC) with a single nucleotide mismatch for the mouse and rat SynDIG1 genes."
Gene products: Syndig1

Annotated activities:
1. activity of Syndig1 [PMID 20152115]
   part of: regulation of postsynapse assembly (occurs in glutamatergic synapse (part of hippocampal formation)) [PMID 20152115]